Relations of Homo sapiens KMT2A in Comparative Toxicogenomics Database, through Pathway Commons
This database curates links between chemicals and genes. Its gene-to-gene pairs are inferred by rule, often only because both genes are linked to the same chemical, so the cited papers may not show a direct effect.

KMT2A controls expression of HOTAIR [PMID 24533973].
KMT2A has its expression controlled by NOG [PMID 27188386]; SP1 [PMID 19438726].
KMT2A has its state changed by ABCB1 [PMID 15112361, 17468513]; AQP7 [PMID 11972053, 32406909]; AQP9 [PMID 11972053, 19341753, 32406909]; AS3MT [PMID 28537708, 32406909]; CTSL [PMID 23968587, 32406909]; CYP1A2 [PMID 12814970, 17468513]; CYP1B1 [PMID 15479032, 17468513]; GSTO1 [PMID 16930657, 32406909]; OGA; PNP [PMID 12928150, 19248796, 32406909]; SLC22A1 [PMID 17468513, 24947867]; SLC22A6 [PMID 17468513, 21244849]; SLCO1A2 [PMID 17468513, 24947867]; SLCO1B1 [PMID 16479312, 17468513, 24947867, 32406909]; SLCO1B3 [PMID 17468513, 24947867]; SLCO2A1 [PMID 17468513, 24947867]; SLCO2B1 [PMID 17468513, 24947867]; SLCO5A1 [PMID 17468513, 24947867].
KMT2A is affected by 17beta-estradiol [PMID 19167446, 21984479]; 4-octylphenol [PMID 20056579]; Arsenic Trioxide [PMID 25913414]; Delta(9)-tetrahydrocannabinol [PMID 29691375]; FR900359 [PMID 37730182]; Lactic Acid [PMID 30851411]; N(alpha)-methyl-L-tryptophan [PMID 31054353]; N-acetyl-L-cysteine [PMID 31551408]; Nonylphenol [PMID 20056579]; PP2 [PMID 19438726]; aflatoxin B1 [PMID 30157460]; all-trans-retinoic acid [PMID 22906706, 33167477]; arsenite(3-) [PMID 32406909]; benzo[a]pyrene [PMID 22316170, 26001963]; benzo[a]pyrene diol epoxide I [PMID 26238291]; benzo[e]pyrene [PMID 30157460]; bisphenol A [PMID 22576693, 32156529]; bortezomib [PMID 25913414]; butanal [PMID 26079696]; cadmium atom [PMID 21120746, 35301059, 37325564]; caffeine [PMID 35688186]; chlorpyrifos [PMID 26198043]; cisplatin [PMID 27594783]; clozapine [PMID 17942719]; cobalt atom [PMID 26378417].
KMT2A is affected by cobalt dichloride [PMID 26378417]; copper(II) sulfate [PMID 19549813]; coumarin [PMID 35688186]; crotonaldehyde [PMID 20471460]; deoxynivalenol [PMID 19438726, 35307453]; diazinon [PMID 22964155]; dicrotophos [PMID 28302478]; diethylstilbestrol [PMID 24533973]; dorsomorphin [PMID 27188386]; enzyme inhibitor [PMID 23301498]; ethanol [PMID 35149083]; etoposide [PMID 24086652, 28624474]; formaldehyde [PMID 23649840]; geldanamycin [PMID 26705709]; genistein [PMID 17468513]; kaempferol [PMID 17468513]; malathion [PMID 28624474]; methapyrilene [PMID 30157460]; methylmercury chloride [PMID 23179753, 26272509]; nickel dichloride [PMID 26378417]; p-chloromercuribenzoic acid [PMID 26272509, 27188386]; paracetamol [PMID 26690555]; permethrin [PMID 12937054, 28624474]; phenylmercury acetate [PMID 26272509, 27188386]; quercetin [PMID 15309432, 17468513].
KMT2A is affected by ribonucleotide; rigosertib [PMID 22351695]; silicon dioxide [PMID 23806026]; testosterone enanthate [PMID 17440010]; thimerosal [PMID 27188386]; torcetrapib [PMID 23228038]; trichostatin A [PMID 24935251, 26272509, 27188386]; valproic acid [PMID 23179753, 24383497, 24935251, 26272509, 27188386, 28001369 and 1 more]; vorinostat [PMID 27188386].
KMT2A is in a complex with G3BP1; HOTAIR; SP1.